Organism: Mus musculus
Source: miRTarBase
Content: experimentally tested microRNA to target interactions; genes are those of the organism named

Weak evidence from HITS-CLIP, PMID 19536157 (1):
Ube2v2

Weak evidence from HITS-CLIP, PMID 21258322 (6):
Midn Wtap Cmtm7 Tmc7 Rccd1 Sin3a

Weak evidence from HITS-CLIP, PMID 23142080 (1):
Rdh1

Weak evidence from HITS-CLIP, PMID 25083871 (6):
- Aak1 (AP2 associated kinase 1)
- Atosb (atos homolog B)
- Bcl2l11 (BCL2 like 11)
- Mtx3 (metaxin 3)
- Slc39a14 (solute carrier family 39 (zinc transporter), member 14)
- Txlnb (taxilin beta)

microRNA: mmu-miR-500-3p
